# TUP1 regulon (part 3 of 3)

Organism: Saccharomyces cerevisiae S288c
Source: YEASTRACT+
Targets: 4442 genes: 574 with DNA binding evidence, 4261 with expression evidence, 393 with both
Sign: positive means that the factor raises the gene's expression

MSS1, CSI1, TAP42, FAR8, SUB1, YET2, ARA2, FAR3, AAC1, SAM37, RNA14, KAR5, TVP18, ABF2, SDD2, VPS20, PDL32, YMR090W, SNZ1, MTG1, SRT1, YMR103C, SPG4, HFD1, MED11,
SHH3, ADE17, SAS2, DPI35, JLP2, RPS16A, IMP1, YMR155W, AIM36, MRPS8, ATG16, HLJ1, DDR48, PAI3, SIP18, FPY1, CTL1, ADD37, RTP1, YMR187C, MRPS17, SPG5, MRPL24, RPL36A, ICY1,
YMR206W, DML1, EFR3, UBP8, MTF1, RPS10B, TRI1, RNT1, RPL20A, COA6, GAD1, HOR7, COX7, TIF11, SAP30, RRN9, URA10, BUL1, AEP2, RIT1, YKU70, MRPL33, GOT1, JNM1, LIP1,
DYN3, UBP15, GLC8, SNO4, COS1, AAD14, FIG4, LEM3, KRE1, CUS2, HCH1, IST1, ORC5, ATX1, DSL1, GIS2, TEX1, RAD50, MPA43, SUI1, PDR16, URE2, JJJ1, CNM67, SSU72,
PEX17, RRG9, MRX7, RTT106, NNR1, SLZ1, KAR1, RPS3, MRPL22, IBD2, YNL162W-A, RPL42A, IGO1, NSG2, CUZ1, GIM3, PGA2, LSM7, YNL146W, MFA2, EAF7, FYV6, TOM22, CPT1, NRK1,
MRP35, MLS1, DMA2, CYB5, NOP15, YAF9, MIC27, RHO2, SNN1, END3, SWS2, TPM1, TOM7, RPL9B, OCA2, COG5, SNI445, SLM2, YIP3, YNL040W, GPI15, NCE103, SIW14, HHF2, SAM50,
PBI2, SPO1, YNL011C, PYP1, IDP3, ASI3, LST8, DOM34, CSE2, MRPL50, MPP6, PPG1, HUB1, EGO4, ARC35, LYS9, YNR061C, AAD15, YOL159C-A, ZPS1, DCP1, RIB4, CDC33, GAS4, YOL131W,
VPS68, YGK3, RPL25, MCH4, YOL118C, RRI2, ZEO1, INO4, YOL107W, NDJ1, TPT1, COQ3, MHF1, IRA2, ATP19, BRX1, MET22, GPM3, AIM39, RRT8, PEX15, NGL1, PRE6, OPI10, SIL1,
TLG2, HTZ1, MDM12, RPB11, IZH2, YOR015W, ERP4, YOR019W, HSP10, SFM1, PEP12, CKB2, GLO4, IRC23, TOM6, TMC1, VHS3, LPL1, RPL3, UFE1, VPS21, ARF3, RKI1, RPS7A, YOR097C,
OST2, VAM3, YOR111W, TRS33, GCY1, PFY1, LEO1, UBP2, ORT1, THI80, SPP2, SMP3, MRPL23, SLP1, PET123, GET4, SWT1, RPS28A, MED4, MPC54, SYC1, RPS30B, IES4, PEX27, RPB10,
SAS5, AIM41, RUD3, ODC2, MGE1, RPL33B, YOR238W, SSP2, ESA1, DGA1, APC5, TMA16, NAT5, SEC63, OSW1, CDC31, HNT3, RPN8, GPN2, RBL2, CAF20, HEM4, RFM1, YOR283W, HUA2,
RDL1, RDL2, RRP36, MPD1, YOR289W, RPS10A, UAF30, MBF1, RRG7, RPL20B, HSH49, GNT1, SNC2, REV1, TFB6, SNX3, PRE10, YOR365C, SCP1, RAD17, RPS12, HSP33, HSP32, SAM3, ATP15,
ACM1, YPL257W, YPL247C, SRP68, YAR1, SUI3, ALG5, RPL1A, SAR1, YPL216W, NIP7, SRP72, PGC1, YIG1, OXR1, APL5, MF(ALPHA)1, UIP4, CBC2, DAP1, MRX4, SVS1, RRD2, ATG5, PPT2,
PXA1, NOP53, RPL33A, RNY1, IDI1, YPL108W, DPC25, INA17, PNG1, EEB1, SEC62, RPS6A, ATP4, GPI2, YPL071C, MUK1, VPS28, CWC27, MFM1, GRX5, LCL1, KTR6, OAZ1, ARL3, YPL039W,
MET31, EGD1, YFS1, SRL4, VTC3, CTF19, CIP1, MRPS16, TAF3, RET3, SNF8, YPR003C, ICL2, TIF6, DSS4, ATP20, CCL1, YOP1, TIP41, MCM16, MAK3, SEC8, TFB4, ARO7, SPE3,
YPR071W, LTP1, DIB1, SUA7, YPR089W, RDS3, TMH18, YPR099C, MRPL51, SNT309, RPL11A, YTH1, RPN7, GLD1, PIS1, MRI1, NAT3, RPS23B, MSS18, RRP15, NCE102, SUE1, CUR1, MRP2, MET16,
HDA3, AOS1, PZF1, RPO26, MLC2, ARR2, COX1, AI1, AI2, AI3, AI4, AI5_ALPHA, AI5_BETA, ATP6, COB, OLI1, VAR1, SCEI, COX2, COX3, ECM1, PEX22, BOL1, YAL037W, POP5,
SAW1, FUN30, LDS1, FUN14, TFC3, SWD1, CDC15, UIP3, MIX23, SFT2, BNA4, ROX3, MRP21, AVT5, ATG8, PRX1, CMC2, SEC17, MOH1, PRE7, ERD2, MRPL16, APL3, YBL036C, POL12,
STU1, YBL029C-A, YBL028C, LSM2, HAP3, APN2, POP8, ACH1, PDR3, HTA2, ECM15, GPI18, UGA2, HHF1, HHT1, GRX7, POA1, PDX3, CST26, GIP1, FMP23, RFS1, YBR053C, MRX18, TSC3,
YBR062C, ECM8, RPL19A, YBR085C-A, RFC5, GWT1, SIP4, EXO70, SMC3, PSF2, IKS1, CHM7, UBX6, IRC18, SNX4, TAD2, KAR2, BET4, MAD2, YAR009C, YBR200W-A, YCL012C, YCR024C-B, EGO2, YDR034C-D,
MHF2, YBL005W-B, SNR19, RDN18-2, RDN25-2, YDR098C-B, SNR17B, CSH1, YER160C, IMP21, YER053C-A, YER138C, YER175W-A, YGR161C-D, SNR190, YGL041C-B, YGR035W-A, RUF5-2, LSO2, YGR204C-A, YHL009W-B, YHR050W-A, RDN58-2, CMI7, MCO6,
YJL113W, YLR157C-B, YKL068W-A, YLR156C-A, RDN37-2, HSK3, YLR154C-G, RRT15, YLR227W-B, DPA10, YLR361C-A, YML045W, YML039W, YMR045C, YSF3, YNL284C-B, AMK1, KSH1, YOL103W-B, YOL164W-A, MIP6, MCO10, YOR142W-B, YOR343W-B, YOR343W-A,
YPL257W-B, YPR158C-D, COA2, YPL038W-A, SPO24, YPR137C-B, YAL063C-A, MNC1, 15S_RRNa, 21S_RRNa, SNR31, SNR33, SNR4, SNR40, SNR42, SNR44, SNR45, SNR49, SNR5, SNR50, SNR57, SNR62, SNR9, SUS1, YBR012W-B,
YDR210C-D, YDR210W-B, YDR261C-D, YDR261W-A, YDR261W-B, YGR161W-B, YGR161W-C, YGR174W-A, YHR214C-D, YHR214C-E, YJR029W, YLR410W-B, YMR050C, YNL054W-B, YOR192C-B, YPR158W-B, YNCI0004W, YNCE0013W, YNCO0011W, YNCD0013C, RPM1, MIN6, RUF20, COX26, WIP1,
MEO1, RDN5-1, RDT1, YCL048W-A, CMI8, YER145C-A, DPC13, YGL194C-A, DPM2, DPC7, YLR146W-A, YPR145C-A, YPR170W-B, RUF5-1, RDN5-3, RDN18-1, RDN25-1, YHR054C-B, YHR052C-B, YJR107C-A

RNA-seq analysis - WT vs TF Deletion (indirect evidence; Nikolov 2022, PMID 35413952). Strain DC3. Condition: Cultures grown to early logarithmic phase in YEP containing 3% glucose. Transcription factor gene deletion. Genes negatively regulated (1412):
YAL065C, PHO3, PHO5, RXT2, SIF2, VID24, TEF2, GRS1, PTC4, TPS1, VMA2, SHE3, HSL7, ATG42, MRPS9, ARA1, CNS1, SLI15, AMN1, CDC28, TOS1, EXO5, SMY2, EHT1, FZO1,
SMP1, GDT1, PGI1, BEM1, MCM7, LDH1, KTR3, FTH1, DUR12, NGR1, HPC2, PDB1, PCS60, ROT2, SWC5, PBP2, ARC40, THI2, VVS1, ALG7, RRT2, ARO4, RGD1, SHM1, TSC10,
REI1, SLM6, HSM3, UBX7, SSH1, APE3, PHO89, MAL32, PAU24, VBA3, LRE1, APA1, KTA1, EMC1, YCL042W, GLK1, STE50, BIK1, RNQ1, HBN1, AGP1, KCC4, LEU2, NFS1, LDB16,
YCP4, SAT4, PGK1, MAK32, YCR023C, SLM5, NPP1, SNT1, ELO2, PHO87, YIH1, HCM1, RAD18, CDC50, GIT1, SOR2, HXT15, THI13, YDL241W, LRG1, AIM6, PHO13, SSB1, GCS1, YDL218W,
TIM22, PRR2, RTN2, MRPL11, TRM8, GGC1, NUS1, PPH22, MRX19, AIR2, PAR32, GLT1, SFA1, NRP1, DHH1, CLB3, RPC53, YDL144C, CCT4, SCM3, PPH21, RPP1B, YDL129W, VCX1, YDL124W,
CYK3, RRP42, TMA17, PHO2, QRI1, RPN6, ASM4, NDE2, SUB2, RPS16B, RPL13A, THI3, IDP1, PSA1, SLC1, NPC2, NAT1, PRM7, ARP2, DIA3, OSH2, MED2, RCR2, GAL3, SNQ2,
RPL4B, GCV1, RPS11A, REG1, ARO3, EHD3, KRS1, ENA2, ENA1, NRG1, HEM13, HEM12, TPI1, DBF4, PST1, LCB2, IPT1, TPS2, PDC2, AFR1, VTC5, ILT1, RLI1, UBC13, BMH2,
ARX1, ALT2, PDS1, MRPL1, YCF1, MTQ2, PEX7, MKC7, TAF12, SWI5, KGD2, NUM1, CTH1, ENT5, CPR1, HOM2, HSP42, SUP35, HMO1, SDH4, CDC1, SND1, CCT6, SLY1, NUP42,
COQ4, UPC2, AHA1, ADR1, ADK1, IVY1, RTN1, SEC26, PEX5, TRS23, VHS1, PAM1, HSP78, YAP6, EXG2, HEL2, GCN2, SSD1, DPL1, HDA2, SUR2, GIC2, ASP1, MRPL35, UBX5,
YDR341C, HXT3, MRP1, PAL1, YPS7, ESF1, YPR1, BCS1, RGA2, RPP2B, EFT2, CIN10, UBA2, RPT3, DIT2, DIT1, SIP1, CAD1, LRS4, DOT1, APT2, SSN2, YHP1, NHX1, PFA5,
MRPL28, RMT2, UGO1, KRE2, VPS52, VPS72, RIB3, SLD5, PKH1, IZH1, ITR1, SEC20, PLM2, GMC1, GIN4, SMT3, EMI2, GRH1, RBA50, HSP31, STL1, PAU10, DSF1, HXT13, CAN1,
PCM1, SDD1, HAT2, POL5, AFG1, RML2, PAU2, FRD1, GLY1, GTA1, UTR2, UTR4, RAD23, ANP1, SNU13, URA3, GTT3, EDC3, VAC8, MIT1, YEA6, WBP1, MNN1, PMI40, FMP52,
NUG1, SEC3, TIR1, BIM1, GPA2, RPN3, PRO3, GCD11, GAL83, MIG3, YPT31, EDC2, ARB1, YEN1, SAH1, ACA1, CAJ1, HOM3, PIC2, FCY2, THO1, MOT2, ARG56, RNR1, VTC1,
AIM9, SER3, ILV1, AIM10, TRP2, MET6, RAD51, SHC1, SWI4, SHO1, SCS2, GLO3, COX15, DDI1, SPI1, MYG1, SPT2, PAB1, DNF1, BCK2, RPH1, BMH1, PDA1, ISC10, YER188W,
DDI3, SNZ3, THI5, AQY3, DAK2, RGD2, FET5, ACT1, TUB2, FRS2, PAU5, YFL019C, LPD1, MDJ1, WWM1, VTC2, YFH7, GCN20, ATG18, LSB3, ECO1, CDC14, RPL2A, RPL29, QCR6,
YFR035C, CDC26, RSC8, OSW7, DUG1, MRX20, HXK1, PAU11, HXK2, RTG2, GUS1, SAP4, VRG4, EDC1, NIF3, MDM34, CLG1, SKI8, SIP2, KEX1, ARO8, YIP4, HOS2, IME4, CDC55,
RPS26A, TPN1, GTS1, BUD13, XRN1, SUA5, PMR1, RCK1, ARI1, ARO2, SEC27, CEG1, RSM23, NAB2, PRP43, CDC20, RMD9, ARC1, SEH1, LSG1, SRM1, TOS8, NUP145, GUP1, DBP3,
RPL7A, NPY1, SGF73, ALG2, MRH4, GEP7, TIF4632, RIM8, HEM2, YGL039W, OCH1, PNC1, MIG1, AGA2, SCW11, CKB1, SCL1, LEU1, PMA1, RPN14, DPC29, YGR035C, ORM1, RME1, SCM4,
FMP48, PEF1, ERG25, ADE6, COX18, GID10, YGR067C, ROM1, PEX8, YGR079W, TWF1, TOM20, GCD2, PIL1, PDC6, CTT1, NNF2, UTP22, VAS1, PCP1, GTF1, SHY1, YGR122W, PPT1, ASN2,
YGR127W, YGR130C, LSB1, CBF2, SKN1, THI4, CHO2, MTR3, NSR1, GTR2, TRS65, CLC1, ERG1, ATF2, PBP1, RNR4, TYS1, CRH1, HIP1, TDH3, PDX1, SKI6, YPP1, PCT1, ZPR1,
YGR237C, PFK1, YAP1802, LSC2, ENO1, TNA1, BGL2, ZUO1, IMA1, MAL12, PAU12, PAU13, ARN1, SBP1, RPL8A, AIM17, APM2, DUR3, PRS3, ETP1, YAP3, SHU1, MRP4, HSE1, GPA1,
ERG11, SOD2, TDA3, ARD1, YSC83, ARG4, DED81, YHR020W, YHR022C, MAS2, VMA16, RPN1, SLT2, RRM3, ERC1, BRL1, INM1, FSH1, SMF2, CPR2, RPP1, SSZ1, DYS1, PCL5, OSH3,
YHR078W, RTC3, GAR1, HXT4, HXT1, PAL2, BIG1, SBE22, GRE3, CDC12, GGA2, CTM1, APE4, SET1, YHS7, FUR1, YHR131C, ECM14, NSG1, SPS100, DSE2, CRP1, LAM1, CTR2, OYE2,
GND1, ERG9, SMN1, RPS4B, SCH9, SKN7, BAT1, YHR210C, FLO5, PHO12, IMD2, PAU14, IMA3, SUC2, MLP2, SSL2, CCT2, AXL2, ASG1, STH1, KGD1, POG1, QDR2, RPI1, PRM5,
POR2, PFK26, SGA1, CAB2, THS1, RPN2, SER33, MAM33, SEC6, RNR3, VHR1, GPP1, MMF1, AGE2, GVP36, TED1, CAP2, IRR1, RPB3, RPL2B, BAR1, TIR3, DOT5, FAA3, EPS1,
DJP1, PRI1, SQT1, GAT4, YIR016W, YAP5, DAL81, LYS1, HYR1, GTT1, YPS6, YJL218W, REE1, IMA5, YJL213W, PEX2, NUC1, ECM25, ELO1, SOP4, MNN5, GON7, RBH1, TOH1, FAR1,
SNA3, DAS1, IDS2, ROQ1, YAK1, TIF2, GLG2, LCB3, URA2, PHO86, NCA3, CCT7, GZF3, UTP10, YJL107C, RNR2, VTC4, NOP9, CCT8, OST1, PRE3, MPP10, SUI2, TDH2, MET3,
YJR015W, ILV3, URB2, POL32, VPS55, ANB1, CYC1, UTR1, CBF1, MNN14, CCT5, ARP3, LIA1, NPA3, CDC11, MIR1, IME1, URA8, SOD1, ADO1, YJR115W, STE24, ATP2, RPS5, ENT3,
RSF2, SGM1, PMT4, RPS4A, DAN1, DAL5, HXT16, SOR1, URA1, SAC1, TRP3, STE6, EMC3, PEX1, MST1, ACP1, CNB1, HYM1, FAT3, SPE1, RPL17A, LST4, ZRT3, PIR1, APE2,
GPM1, AVT3, MRPL31, RMA1, PGM1, YPK1, DGR2, RAD27, KTI12, YKL107W, GFA1, APE1, YPF1, MTC2, CWP2, CWP1, YJU2, MBR1, MDH1, TEF4, VMA5, MSN4, FBA1, DEF1, PHD1,
SPC42, PTM1, RGT1, UGP1, TUL1, RAM2, HCS1, BYE1, VPS1, MRPL13, MIC60, YKR018C, SAP190, KAE1, SHB17, PLN1, TRM2, GLG1, TIF1, UTP30, PAM17, CCP1, ECM4, MSA2, HBS1,
SRP40, PTR2, ESL2, PCK1, UBP11, BAS1, VBA5, PAU18, AYT1, MHT1, YLL056C, YLL053C, AQY2, FRE6, SDH2, PRP19, YLL032C, TPO1, ISA1, HSP104, PAU17, SSA2, SPA2, COX19, DPS1,
MMM1, YLR012C, MEU1, PSR2, IZH3, SED5, AAT2, ADE16, STU2, RPS0B, ERG3, REX2, FRS1, RPL22A, RGR1, RFU1, EMP70, RAX2, GAA1, CHA4, ICT1, REA1, AHP1, HOG1, YPS1,
GID11, STM1, RNH203, DPH5, CBF5, YLR177W, TFS1, RPL37A, EMG1, PBA1, ENT2, SEC13, CLB4, CPR6, CCC1, UCC1, FAR10, CSC1, MAP1, YEF3, GSY2, LCB5, BOP2, DCS1, CTS1,
GUF1, GCD7, GSP1, EXG1, ACO1, CDC25, CDC3, NMA1, CHS5, JIP3, MID2, NUP2, RPP0, FKS1, DIC1, ORM2, TAL1, ILV5, ATG33, RSC2, STE11, ELO3, STP3, STE23, VIP1,
BER1, INA1, PUN1, CDC73, ATG23, IMD3, RPL6B, FPR4, HMG2, PDP3, PAU4, YML131W, COX14, MSC1, RSC9, ERG13, PGA3, PHO84, NDI1, YML119W, NAB6, CTK3, URA5, RPM2, TUB1,
CPR3, WAR1, HMG1, FPR3, RPL6A, TCB3, TEM1, IMD4, CYB2, SUR7, GAL80, GSF2, YMD8, NDC1, YML6, NSE5, YML018C, TAF11, TRM9, MIX17, MVP1, TAF4, PLB2, PLB1, CLU1,
ERG5, SPO20, FMS1, MRPL3, RSF1, ARP9, MIH1, MSN2, CCS1, MCM1, STV1, BUB2, FET3, ARG7, RIM9, AEP1, UBX4, SEC14, ISF1, ADH3, UTP15, YMR099C, LAF1, ILV2, ASC1,
NCW1, DLT1, ERG29, GID8, RIM11, RPL13B, NDE1, TIF34, LDO45, LDO16, SWP1, NUP53, INP2, MLH1, ALD3, ALD2, EAR1, HOT1, MMT1, SSO2, HSC82, CLN1, ROT1, TOM40, PFK2,
ERG12, GAS3, GUA1, FMP42, TAF7, RRP5, RNA1, ZRC1, GFD1, YMR265C, RSN1, PRP24, SCS7, PRM15, ATR2, CAT8, HSH155, HAS1, TDA1, PRC1, SCW10, GAS1, PSE1, NIP1, UPA2,
YMR315W, ADH6, FET4, DDI2, SNZ2, RPD3, EGT2, MCK1, RPS19B, RPL18B, RIM21, MSB3, MID1, CAF40, SEC21, ERG24, GOR1, LYP1, PIK1, YIF1, MRPL17, CRS1, LAP3, SIN4, YNL234W,
ALG9, PPN2, SSB2, YNL208W, WHI3, YNL195C, YNL193W, SRP1, SWT21, UBP10, NPR1, RHO5, TDA7, MDG1, PSD1, SKO1, YGP1, YCK2, NAM9, TOM70, DBP2, LEU4, RAS2, PHO23, RPS7B,
NST1, MKT1, EOS1, MKS1, IMP4, MSK1, RPL16B, SUN4, YDJ1, NOP2, YNL058C, POR1, SFB2, LAP2, BOP3, IDH1, CRZ1, SSN8, ARK1, YNL019C, PUB1, HRB1, CIT1, VPS27, LRO1,
YNR021W, SEC12, BUD17, CPR8, SOL1, MRPS12, MRX15, MVD1, TRM112, YNR048W, BRE5, ESF2, HOL1, FRE4, HXT17, MAN2, COS10, PAU6, BDS1, PAU20, ENB1, IMA2, FRE7, GRE2, ARG8,
PFK27, HRT1, ALR1, MDH2, HRP1, RPL18A, SDD3, YPQ1, ADH1, PHM7, THP1, NBA1, PRS5, ARG1, SPE2, LDS2, RPS15, RPP2A, GAS5, MDM38, TOS7, IRC10, PLB3, CSI2, RRP6,
SGT2, SLG1, TIR4, TIR2, AUS1, PET127, HST3, STI1, CIN5, EXO1, SHE4, WHI2, DBP5, STD1, YOR062C, ALG8, RTS2, OST3, PTC5, TMA46, ECM3, KTR1, RAS1, RGS2, LEU9,
CEX1, RPT5, ADE2, AFI1, VPS17, EFT1, BAG7, IDH2, ARP8, LSC1, PDR5, ISN1, PUP1, PNS1, LCB4, DCS2, HEM15, GSP2, TUF1, BFR1, MRM1, GEP3, NOC2, NPT1, RCN2,
MCT1, RPB8, MCP1, WTM2, WTM1, KIN4, ABP140, ENV9, SRL1, CLP1, TUM1, DSE3, HRK1, VPH1, RIM20, YOR302W, CPA1, NOP58, DGK1, COT1, PRO2, ALA1, RPA43, YOR342C, PYK2,
GDS1, PRT1, PIP2, GDH1, ATF1, AMF1, YOR387C, FDH1, FEX2, YPL278C, PBI1, KEL3, FUM1, CUB1, APM1, GYP5, HSP82, SSO1, NEW1, GRE1, BMS1, CBP3, TYW1, HRR25, TPK2,
RPL7B, GUP2, POS5, MRN1, RTC6, RTT10, PPQ1, CUP9, SPT14, MRPL40, COX10, OYE3, MEX67, PRM4, PEP4, KES1, UME1, ODC1, RDS2, RPL5, TAF14, NAN1, MRP51, BEM3, SSE1,
MSD1, NOG1, GLR1, MOT1, RPS9A, ALD6, SUR1, LEE1, SVL3, PHO85, ERG10, HST2, RQC2, LSP1, HAL1, HAA1, SUT2, RPA135, CMR3, YPR027C, APL4, HTS1, ARP7, GLN1, VMA13,
IRC16, PUF2, RPL43A, YMC1, YPR063C, ROX1, ISA2, MED1, NOT5, TKL1, OPY2, TEF1, ISR1, RPC40, MRD1, ALE2, RGC1, THI22, AXL1, CTR1, YLH47, YPR127W, ANT1, SCD6, NOC4,
NCA2, TPO3, KRE6, GPH1, TIF3, MMS1, VPS4, PRP4, DPM1, QCR2, AQY1, BDH2, FLC2, BOL3, CDC19, RBG1, FUN12, PRP45, SNC1, LTE1, PMT2, FUN26, TPD3, SYN8, DEP1,
ERP2, SSA1, EFB1, NUP60, ERP1, RFA1, ADE1, PAU7, PRM9, FLO1, PHO11, RTG3, ATP1, MAP2, RPL23A, HOI1, CDC27, ALG3, ILS1, KTI11, PRS4, PIN4, COR1, FUI1, YBL029W,
NCL1, RFT1, FUS3, LDB7, RER2, COQ1, RCR1, DSF2, IPP1, KAP104, OLA1, YPK3, CDS1, RKM3, RPL4A, HMT1, CSG2, ATP3, FAT1, REB1, REG2, UBP14, AKL1, TIP1, BAP2,
TAT1, YBR071W, HSP26, PFF1, ECM33, RPG1, SEC18, UBC4, TEC1, MIS1, IST2, TOK1, TRL1, IML2, SCP160, PRY3, NET1, YJL070C, YJL068C, MPM1, DLS1, MRPL8, COA3, BNA3, TDH1,
IRC8, GYP6, NUP192, HCA4, ECM19, LYS20, MIN10, YKL096C-B, LYS21, YLR285C-A, GIP2, YMR315W-A

RNA-seq analysis - WT vs TF Deletion (indirect evidence; Nikolov 2022, PMID 35413952). Strain DC3. Condition: Grown to logarithmic growth phase in SD medium without uracil for 6 h at 30°C. Transcription factor gene deletion. Genes negatively regulated (1412):
YAL065C, PHO3, PHO5, RXT2, SIF2, VID24, TEF2, GRS1, PTC4, TPS1, VMA2, SHE3, HSL7, ATG42, MRPS9, ARA1, CNS1, SLI15, AMN1, CDC28, TOS1, EXO5, SMY2, EHT1, FZO1,
SMP1, GDT1, PGI1, BEM1, MCM7, LDH1, KTR3, FTH1, DUR12, NGR1, HPC2, PDB1, PCS60, ROT2, SWC5, PBP2, ARC40, THI2, VVS1, ALG7, RRT2, ARO4, RGD1, SHM1, TSC10,
REI1, SLM6, HSM3, UBX7, SSH1, APE3, PHO89, MAL32, PAU24, VBA3, LRE1, APA1, KTA1, EMC1, YCL042W, GLK1, STE50, BIK1, RNQ1, HBN1, AGP1, KCC4, LEU2, NFS1, LDB16,
YCP4, SAT4, PGK1, MAK32, YCR023C, SLM5, NPP1, SNT1, ELO2, PHO87, YIH1, HCM1, RAD18, CDC50, GIT1, SOR2, HXT15, THI13, YDL241W, LRG1, AIM6, PHO13, SSB1, GCS1, YDL218W,
TIM22, PRR2, RTN2, MRPL11, TRM8, GGC1, NUS1, PPH22, MRX19, AIR2, PAR32, GLT1, SFA1, NRP1, DHH1, CLB3, RPC53, YDL144C, CCT4, SCM3, PPH21, RPP1B, YDL129W, VCX1, YDL124W,
CYK3, RRP42, TMA17, PHO2, QRI1, RPN6, ASM4, NDE2, SUB2, RPS16B, RPL13A, THI3, IDP1, PSA1, SLC1, NPC2, NAT1, PRM7, ARP2, DIA3, OSH2, MED2, RCR2, GAL3, SNQ2,
RPL4B, GCV1, RPS11A, REG1, ARO3, EHD3, KRS1, ENA2, ENA1, NRG1, HEM13, HEM12, TPI1, DBF4, PST1, LCB2, IPT1, TPS2, PDC2, AFR1, VTC5, ILT1, RLI1, UBC13, BMH2,
ARX1, ALT2, PDS1, MRPL1, YCF1, MTQ2, PEX7, MKC7, TAF12, SWI5, KGD2, NUM1, CTH1, ENT5, CPR1, HOM2, HSP42, SUP35, HMO1, SDH4, CDC1, SND1, CCT6, SLY1, NUP42,
COQ4, UPC2, AHA1, ADR1, ADK1, IVY1, RTN1, SEC26, PEX5, TRS23, VHS1, PAM1, HSP78, YAP6, EXG2, HEL2, GCN2, SSD1, DPL1, HDA2, SUR2, GIC2, ASP1, MRPL35, UBX5,
YDR341C, HXT3, MRP1, PAL1, YPS7, ESF1, YPR1, BCS1, RGA2, RPP2B, EFT2, CIN10, UBA2, RPT3, DIT2, DIT1, SIP1, CAD1, LRS4, DOT1, APT2, SSN2, YHP1, NHX1, PFA5,
MRPL28, RMT2, UGO1, KRE2, VPS52, VPS72, RIB3, SLD5, PKH1, IZH1, ITR1, SEC20, PLM2, GMC1, GIN4, SMT3, EMI2, GRH1, RBA50, HSP31, STL1, PAU10, DSF1, HXT13, CAN1,
PCM1, SDD1, HAT2, POL5, AFG1, RML2, PAU2, FRD1, GLY1, GTA1, UTR2, UTR4, RAD23, ANP1, SNU13, URA3, GTT3, EDC3, VAC8, MIT1, YEA6, WBP1, MNN1, PMI40, FMP52,
NUG1, SEC3, TIR1, BIM1, GPA2, RPN3, PRO3, GCD11, GAL83, MIG3, YPT31, EDC2, ARB1, YEN1, SAH1, ACA1, CAJ1, HOM3, PIC2, FCY2, THO1, MOT2, ARG56, RNR1, VTC1,
AIM9, SER3, ILV1, AIM10, TRP2, MET6, RAD51, SHC1, SWI4, SHO1, SCS2, GLO3, COX15, DDI1, SPI1, MYG1, SPT2, PAB1, DNF1, BCK2, RPH1, BMH1, PDA1, ISC10, YER188W,
DDI3, SNZ3, THI5, AQY3, DAK2, RGD2, FET5, ACT1, TUB2, FRS2, PAU5, YFL019C, LPD1, MDJ1, WWM1, VTC2, YFH7, GCN20, ATG18, LSB3, ECO1, CDC14, RPL2A, RPL29, QCR6,
YFR035C, CDC26, RSC8, OSW7, DUG1, MRX20, HXK1, PAU11, HXK2, RTG2, GUS1, SAP4, VRG4, EDC1, NIF3, MDM34, CLG1, SKI8, SIP2, KEX1, ARO8, YIP4, HOS2, IME4, CDC55,
RPS26A, TPN1, GTS1, BUD13, XRN1, SUA5, PMR1, RCK1, ARI1, ARO2, SEC27, CEG1, RSM23, NAB2, PRP43, CDC20, RMD9, ARC1, SEH1, LSG1, SRM1, TOS8, NUP145, GUP1, DBP3,
RPL7A, NPY1, SGF73, ALG2, MRH4, GEP7, TIF4632, RIM8, HEM2, YGL039W, OCH1, PNC1, MIG1, AGA2, SCW11, CKB1, SCL1, LEU1, PMA1, RPN14, DPC29, YGR035C, ORM1, RME1, SCM4,
FMP48, PEF1, ERG25, ADE6, COX18, GID10, YGR067C, ROM1, PEX8, YGR079W, TWF1, TOM20, GCD2, PIL1, PDC6, CTT1, NNF2, UTP22, VAS1, PCP1, GTF1, SHY1, YGR122W, PPT1, ASN2,
YGR127W, YGR130C, LSB1, CBF2, SKN1, THI4, CHO2, MTR3, NSR1, GTR2, TRS65, CLC1, ERG1, ATF2, PBP1, RNR4, TYS1, CRH1, HIP1, TDH3, PDX1, SKI6, YPP1, PCT1, ZPR1,
YGR237C, PFK1, YAP1802, LSC2, ENO1, TNA1, BGL2, ZUO1, IMA1, MAL12, PAU12, PAU13, ARN1, SBP1, RPL8A, AIM17, APM2, DUR3, PRS3, ETP1, YAP3, SHU1, MRP4, HSE1, GPA1,
ERG11, SOD2, TDA3, ARD1, YSC83, ARG4, DED81, YHR020W, YHR022C, MAS2, VMA16, RPN1, SLT2, RRM3, ERC1, BRL1, INM1, FSH1, SMF2, CPR2, RPP1, SSZ1, DYS1, PCL5, OSH3,
YHR078W, RTC3, GAR1, HXT4, HXT1, PAL2, BIG1, SBE22, GRE3, CDC12, GGA2, CTM1, APE4, SET1, YHS7, FUR1, YHR131C, ECM14, NSG1, SPS100, DSE2, CRP1, LAM1, CTR2, OYE2,
GND1, ERG9, SMN1, RPS4B, SCH9, SKN7, BAT1, YHR210C, FLO5, PHO12, IMD2, PAU14, IMA3, SUC2, MLP2, SSL2, CCT2, AXL2, ASG1, STH1, KGD1, POG1, QDR2, RPI1, PRM5,
POR2, PFK26, SGA1, CAB2, THS1, RPN2, SER33, MAM33, SEC6, RNR3, VHR1, GPP1, MMF1, AGE2, GVP36, TED1, CAP2, IRR1, RPB3, RPL2B, BAR1, TIR3, DOT5, FAA3, EPS1,
DJP1, PRI1, SQT1, GAT4, YIR016W, YAP5, DAL81, LYS1, HYR1, GTT1, YPS6, YJL218W, REE1, IMA5, YJL213W, PEX2, NUC1, ECM25, ELO1, SOP4, MNN5, GON7, RBH1, TOH1, FAR1,
SNA3, DAS1, IDS2, ROQ1, YAK1, TIF2, GLG2, LCB3, URA2, PHO86, NCA3, CCT7, GZF3, UTP10, YJL107C, RNR2, VTC4, NOP9, CCT8, OST1, PRE3, MPP10, SUI2, TDH2, MET3,
YJR015W, ILV3, URB2, POL32, VPS55, ANB1, CYC1, UTR1, CBF1, MNN14, CCT5, ARP3, LIA1, NPA3, CDC11, MIR1, IME1, URA8, SOD1, ADO1, YJR115W, STE24, ATP2, RPS5, ENT3,
RSF2, SGM1, PMT4, RPS4A, DAN1, DAL5, HXT16, SOR1, URA1, SAC1, TRP3, STE6, EMC3, PEX1, MST1, ACP1, CNB1, HYM1, FAT3, SPE1, RPL17A, LST4, ZRT3, PIR1, APE2,
GPM1, AVT3, MRPL31, RMA1, PGM1, YPK1, DGR2, RAD27, KTI12, YKL107W, GFA1, APE1, YPF1, MTC2, CWP2, CWP1, YJU2, MBR1, MDH1, TEF4, VMA5, MSN4, FBA1, DEF1, PHD1,
SPC42, PTM1, RGT1, UGP1, TUL1, RAM2, HCS1, BYE1, VPS1, MRPL13, MIC60, YKR018C, SAP190, KAE1, SHB17, PLN1, TRM2, GLG1, TIF1, UTP30, PAM17, CCP1, ECM4, MSA2, HBS1,
SRP40, PTR2, ESL2, PCK1, UBP11, BAS1, VBA5, PAU18, AYT1, MHT1, YLL056C, YLL053C, AQY2, FRE6, SDH2, PRP19, YLL032C, TPO1, ISA1, HSP104, PAU17, SSA2, SPA2, COX19, DPS1,
MMM1, YLR012C, MEU1, PSR2, IZH3, SED5, AAT2, ADE16, STU2, RPS0B, ERG3, REX2, FRS1, RPL22A, RGR1, RFU1, EMP70, RAX2, GAA1, CHA4, ICT1, REA1, AHP1, HOG1, YPS1,
GID11, STM1, RNH203, DPH5, CBF5, YLR177W, TFS1, RPL37A, EMG1, PBA1, ENT2, SEC13, CLB4, CPR6, CCC1, UCC1, FAR10, CSC1, MAP1, YEF3, GSY2, LCB5, BOP2, DCS1, CTS1,
GUF1, GCD7, GSP1, EXG1, ACO1, CDC25, CDC3, NMA1, CHS5, JIP3, MID2, NUP2, RPP0, FKS1, DIC1, ORM2, TAL1, ILV5, ATG33, RSC2, STE11, ELO3, STP3, STE23, VIP1,
BER1, INA1, PUN1, CDC73, ATG23, IMD3, RPL6B, FPR4, HMG2, PDP3, PAU4, YML131W, COX14, MSC1, RSC9, ERG13, PGA3, PHO84, NDI1, YML119W, NAB6, CTK3, URA5, RPM2, TUB1,
CPR3, WAR1, HMG1, FPR3, RPL6A, TCB3, TEM1, IMD4, CYB2, SUR7, GAL80, GSF2, YMD8, NDC1, YML6, NSE5, YML018C, TAF11, TRM9, MIX17, MVP1, TAF4, PLB2, PLB1, CLU1,
ERG5, SPO20, FMS1, MRPL3, RSF1, ARP9, MIH1, MSN2, CCS1, MCM1, STV1, BUB2, FET3, ARG7, RIM9, AEP1, UBX4, SEC14, ISF1, ADH3, UTP15, YMR099C, LAF1, ILV2, ASC1,
NCW1, DLT1, ERG29, GID8, RIM11, RPL13B, NDE1, TIF34, LDO45, LDO16, SWP1, NUP53, INP2, MLH1, ALD3, ALD2, EAR1, HOT1, MMT1, SSO2, HSC82, CLN1, ROT1, TOM40, PFK2,
ERG12, GAS3, GUA1, FMP42, TAF7, RRP5, RNA1, ZRC1, GFD1, YMR265C, RSN1, PRP24, SCS7, PRM15, ATR2, CAT8, HSH155, HAS1, TDA1, PRC1, SCW10, GAS1, PSE1, NIP1, UPA2,
YMR315W, ADH6, FET4, DDI2, SNZ2, RPD3, EGT2, MCK1, RPS19B, RPL18B, RIM21, MSB3, MID1, CAF40, SEC21, ERG24, GOR1, LYP1, PIK1, YIF1, MRPL17, CRS1, LAP3, SIN4, YNL234W,
ALG9, PPN2, SSB2, YNL208W, WHI3, YNL195C, YNL193W, SRP1, SWT21, UBP10, NPR1, RHO5, TDA7, MDG1, PSD1, SKO1, YGP1, YCK2, NAM9, TOM70, DBP2, LEU4, RAS2, PHO23, RPS7B,
NST1, MKT1, EOS1, MKS1, IMP4, MSK1, RPL16B, SUN4, YDJ1, NOP2, YNL058C, POR1, SFB2, LAP2, BOP3, IDH1, CRZ1, SSN8, ARK1, YNL019C, PUB1, HRB1, CIT1, VPS27, LRO1,
YNR021W, SEC12, BUD17, CPR8, SOL1, MRPS12, MRX15, MVD1, TRM112, YNR048W, BRE5, ESF2, HOL1, FRE4, HXT17, MAN2, COS10, PAU6, BDS1, PAU20, ENB1, IMA2, FRE7, GRE2, ARG8,
PFK27, HRT1, ALR1, MDH2, HRP1, RPL18A, SDD3, YPQ1, ADH1, PHM7, THP1, NBA1, PRS5, ARG1, SPE2, LDS2, RPS15, RPP2A, GAS5, MDM38, TOS7, IRC10, PLB3, CSI2, RRP6,
SGT2, SLG1, TIR4, TIR2, AUS1, PET127, HST3, STI1, CIN5, EXO1, SHE4, WHI2, DBP5, STD1, YOR062C, ALG8, RTS2, OST3, PTC5, TMA46, ECM3, KTR1, RAS1, RGS2, LEU9,
CEX1, RPT5, ADE2, AFI1, VPS17, EFT1, BAG7, IDH2, ARP8, LSC1, PDR5, ISN1, PUP1, PNS1, LCB4, DCS2, HEM15, GSP2, TUF1, BFR1, MRM1, GEP3, NOC2, NPT1, RCN2,
MCT1, RPB8, MCP1, WTM2, WTM1, KIN4, ABP140, ENV9, SRL1, CLP1, TUM1, DSE3, HRK1, VPH1, RIM20, YOR302W, CPA1, NOP58, DGK1, COT1, PRO2, ALA1, RPA43, YOR342C, PYK2,
GDS1, PRT1, PIP2, GDH1, ATF1, AMF1, YOR387C, FDH1, FEX2, YPL278C, PBI1, KEL3, FUM1, CUB1, APM1, GYP5, HSP82, SSO1, NEW1, GRE1, BMS1, CBP3, TYW1, HRR25, TPK2,
RPL7B, GUP2, POS5, MRN1, RTC6, RTT10, PPQ1, CUP9, SPT14, MRPL40, COX10, OYE3, MEX67, PRM4, PEP4, KES1, UME1, ODC1, RDS2, RPL5, TAF14, NAN1, MRP51, BEM3, SSE1,
MSD1, NOG1, GLR1, MOT1, RPS9A, ALD6, SUR1, LEE1, SVL3, PHO85, ERG10, HST2, RQC2, LSP1, HAL1, HAA1, SUT2, RPA135, CMR3, YPR027C, APL4, HTS1, ARP7, GLN1, VMA13,
IRC16, PUF2, RPL43A, YMC1, YPR063C, ROX1, ISA2, MED1, NOT5, TKL1, OPY2, TEF1, ISR1, RPC40, MRD1, ALE2, RGC1, THI22, AXL1, CTR1, YLH47, YPR127W, ANT1, SCD6, NOC4,
NCA2, TPO3, KRE6, GPH1, TIF3, MMS1, VPS4, PRP4, DPM1, QCR2, AQY1, BDH2, FLC2, BOL3, CDC19, RBG1, FUN12, PRP45, SNC1, LTE1, PMT2, FUN26, TPD3, SYN8, DEP1,
ERP2, SSA1, EFB1, NUP60, ERP1, RFA1, ADE1, PAU7, PRM9, FLO1, PHO11, RTG3, ATP1, MAP2, RPL23A, HOI1, CDC27, ALG3, ILS1, KTI11, PRS4, PIN4, COR1, FUI1, YBL029W,
NCL1, RFT1, FUS3, LDB7, RER2, COQ1, RCR1, DSF2, IPP1, KAP104, OLA1, YPK3, CDS1, RKM3, RPL4A, HMT1, CSG2, ATP3, FAT1, REB1, REG2, UBP14, AKL1, TIP1, BAP2,
TAT1, YBR071W, HSP26, PFF1, ECM33, RPG1, SEC18, UBC4, TEC1, MIS1, IST2, TOK1, TRL1, IML2, SCP160, PRY3, NET1, YJL070C, YJL068C, MPM1, DLS1, MRPL8, COA3, BNA3, TDH1,
IRC8, GYP6, NUP192, HCA4, ECM19, LYS20, MIN10, YKL096C-B, LYS21, YLR285C-A, GIP2, YMR315W-A

Systematic name: YCR084C
Product: chromatin-silencing transcriptional regulator TUP1
